Kinetic measurements of one enzymatic reaction
Pasteurella multocida: hyaluronan synthase (EC 2.4.1.212).
  - forward direction; recombinant; pH 7.2, 30 °C; Km(UDP-D-glucuronate) 0.00014 ± 4e-05 M, concentration(UDP-D-glucuronate) 0 to 0.0012 M
Pasteurella multocida: hyaluronan synthase (EC 2.4.1.212), hyaD (Q7BLV3). Source: Dissection of the two transferase activities of the Pasteurella multocida hyaluronan synthase: two active sites exist in one polypeptide (PMID 10988250).
  - forward direction
  values for wildtype, pH 7.2, 30.0 °C: Km(UDP-D-glucuronate) 0.00014 M
  values for mutant D196N, pH 7.2, 30.0 °C: Km(UDP-D-glucuronate) 0.00024 M
  values for mutant D196K, pH 7.2, 30.0 °C: Km(UDP-D-glucuronate) 0.000115 M
  values for mutant D196E, pH 7.2, 30.0 °C: Km(UDP-D-glucuronate) 0.00014 M

Reaction: UDP-D-glucuronate + N-Acetyl-beta-D-glucosaminyl-(1-4)-beta-D-glucuronosyl-(1-3)-(nascent hyaluronan) <-> UDP + beta-D-Glucuronosyl-(1-3)-N-acetyl-beta-D-glucosaminyl-(1-4)-beta-D-glucuronosyl-(1-3)-(nascent hyaluronan) (SABIO-RK)
MetaNetX Reaction: MNXR131957